# 5alpha,9alpha,10beta-triacetoxytaxa-4(20),11-dien-13alpha-ol, [reduced NADPH---hemoprotein reductase]:oxygen 2-oxidoreductase
KEGG reaction R13835

Equation
5alpha,9alpha,10beta-Triacetoxytaxa-4(20),11-dien-13alpha-ol + [Reduced NADPH---hemoprotein reductase] + Oxygen <=> 5alpha,9alpha,10beta-Triacetoxytaxa-4(20),11-dien-2alpha,13alpha-diol + [Oxidized NADPH---hemoprotein reductase] + H2O

Substrate-product pairs
  C23269 / C23270 (RC00613)

Orthologs
  taxoid 2alpha-hydroxylase (K25953)

References
  Liang F et al. Complete biosynthesis and production of paclitaxel in a plant host. Nat Chem Biol (2026) PMID:43073321
